Glyoxylate cycle in Mycolicibacterium vanbaalenii (strain DSM 7251 / JCM 13017 / BCRC 16820 / KCTC 9966 / NRRL B-24157 / PYR-1) (Mycobacterium vanbaalenii)

Class: Carbohydrate metabolism

Sub-pathway: (S)-malate from isocitrate
Step 2 of 2: Malate synthase G, gene glcB (Mvan_3097), UniProt A1T9P9, EC 2.3.3.9
  glyoxylate + acetyl-CoA + H2O = (S)-malate + CoA + H(+) [RHEA:18181]
  Cofactors: Mg(2+)
  Location: Cytoplasm
  Evidence for the pathway: by sequence model
